Reaction: beta-D-glucose + a non glucosylated D-glucose acceptor = Glucosylated-Glucose-Acceptors + H2O
Not balanced or not checked.
Compounds:
- beta-D-glucose (MNXM1364060; chebi:15903), C6H12O6, charge 0, SMILES OC[C@H]1O[C@@H](O)[C@H](O)[C@@H](O)[C@@H]1O
- a non glucosylated D-glucose acceptor (MNXM96067; metacycM:Non-Glucosylated-Glucose-Acceptors), H4O*, charge 0, SMILES [H]O[*]([H])([H])[H]
- Glucosylated-Glucose-Acceptors (MNXM731054; seedM:cpd27171), C6H11O6*, charge 0, SMILES [*]OC1O[C@H](CO)[C@@H](O)[C@H](O)[C@H]1O
- H2O (WATER; mnx:WATER), H2O, charge 0, SMILES [H]O[H]

The same reaction in each source database:
- ModelSEED: H2O + Glucosylated-Glucose-Acceptors = beta-D-Glucose + Non-Glucosylated-Glucose-Acceptors

Names: limarase; 3.2.1.21-RXN.d; beta-glucosidase
EC numbers: 3.2.1.21 (beta-glucosidase)
Source identifiers: ModelSEED rxn37970
MetaNetX MNXR182509
